opine dehydrogenase (EC 1.5.1.28): catalytic mechanism

N-(1-D-carboxylethyl)-L-norvaline dehydrogenase is part of the (D,L) stereochemistry family of opine dehydrogenases and is able to catalyse the reaction of pyruvate with hydrophobic L amino acids to form opines through reductive condensation using NAD(P)H as a cofactor. Of particular interest is the stereochemical specificity of this enzyme as its reaction is a key step in a number of synthetic routes for pharmaceuticals. The enzyme displays some sequence homology with (L,L) opine dehydrogenases and both families display homology with 2-hydroxy acid dehydrogenases.
Reference protein: Opine dehydrogenase, odh (Q44297) of Arthrobacter sp. (strain 1C)
Reaction: pyruvate (CHEBI:15361) + hydron (CHEBI:15378) + L-2-aminopentanoic acid zwitterion (CHEBI:58441) + NADH(2-) (CHEBI:57945) => water (CHEBI:15377) + NAD(1-) (CHEBI:57540) + (2S)-2-{[(1R)-1-carboxylatoethyl]azaniumyl}pentanoate (CHEBI:58799)

Mechanism proposal 1 (rating 3 of 3): The mechanism proposal is based on the similarity in the chemistry of the opine dehydrogenase family to that of the amino acid dehydrogenases. The reaction is believed to proceed via nucleophilic attack by the L amino acid on the pyruvate with a histidine residue acting as a general acid, allowing the formation of a carbinolamine intermediate. Dehydration of this intermediate, again facilitated by acid-base action of Histidine, results in an imine intermediate which is then reduced by hydride transfer from NAD(P)H to give the product.
Step 1. Catalysis begins with nucleophilic attack of the amino group of L-2-aminopentanoic acid on the carbonyl of pyruvate, forming a carbinolamine intermediate. His202 acts as an acid and donates a proton to the developing alkoxide on pyruvate.
Step 2. His202 acts as a base to deprotonate the amine group of the intermediate.
Step 3. The hydroxyl group accepts a proton from His202 and the nitrogen lone pair facilitates dehydration of the intermediate, forming and imine intermediate.
Step 4. Hydride transfer from NADH to the imine intermediate occurs, forming the product and NAD.
Chemical components: bimolecular nucleophilic addition, overall product formed, hydride transfer, intermediate collapse, dehydration, overall reactant used, intermediate formation, proton transfer, aromatic unimolecular elimination by the conjugate base
References: Crystal structure and active site location of N-(1-D-carboxylethyl)-L-norvaline dehydrogenase (PMID:9665174)

Catalytic residues:
- Asp297 (Asp297 in PDB 1bg6 chain A, CATH 1.10.1040.10): electrostatic stabiliser
- His202 (His202 in PDB 1bg6 chain A, CATH 1.10.1040.10): proton acceptor, proton donor
